Kinase: RIPK2 (receptor interacting serine/threonine kinase 2)
Species: Homo sapiens
Database: PhosphoSitePlus kinase-substrate dataset
Notation: residue and position, then seven residues on each side, with modifiable residues in lower case

Substrates (1):
- RIPK2 (receptor interacting serine/threonine kinase 2): S181 sLsQsRsskSAPEGG in PK_Tyr_Ser-Thr (in vitro); S180 MsLsQsRsskSAPEG in PK_Tyr_Ser-Thr (in vitro); S174 LsKWRMMsLsQsRss in PK_Tyr_Ser-Thr (in vitro); S176 KWRMMsLsQsRsskS in PK_Tyr_Ser-Thr (in vivo and in vitro); S178 RMMsLsQsRsskSAP in PK_Tyr_Ser-Thr (in vitro); Y474 DLIMKEDyELVSTkP in CARD (in vivo and in vitro)
